MNXR101798: NADP phosphatase

Reaction: NADP(+) (MNXM5) + H2O (WATER) = NAD(+) (MNXM8) + phosphate (MNXM9)
Mass and charge balanced.
Compounds:
- NADP(+) (MNXM5; chebi:58349), C21H25N7O17P3, charge -3, SMILES NC(=O)C1=CC=C[N+]([C@@H]2O[C@H](COP(=O)([O-])OP(=O)([O-])OC[C@H]3O[C@@H](N4C=NC5=C4N=CN=C5N)[C@H](OP(=O)([O-])[O-])[C@@H]3O)[C@@H](O)[C@H]2O)=C1
- H2O (WATER; mnx:WATER), H2O, charge 0, SMILES [H]O[H]
- NAD(+) (MNXM8; chebi:57540), C21H26N7O14P2, charge -1, SMILES NC(=O)C1=CC=C[N+]([C@@H]2O[C@H](COP(=O)([O-])OP(=O)([O-])OC[C@H]3O[C@@H](N4C=NC5=C4N=CN=C5N)[C@H](O)[C@@H]3O)[C@@H](O)[C@H]2O)=C1
- phosphate (MNXM9; chebi:43474), HO4P, charge -2, SMILES [H]OP(=O)([O-])[O-]
EC numbers: 3.1.3; 3.1.3.-; 3.1.3.1 (alkaline phosphatase); 3.1.3.108 (nocturnin); 3.1.3.2 (acid phosphatase)

The same reaction in each source database:
- BiGG NADPPPS (NADP phosphatase): Nicotinamide adenine dinucleotide + Phosphate = H2O H2O + Nicotinamide adenine dinucleotide phosphate
- BiGG NADPPPSm (NADP phosphatase): Nicotinamide adenine dinucleotide + Phosphate = H2O H2O + Nicotinamide adenine dinucleotide phosphate
- KEGG R00118 (NADP+ 2'-phosphohydrolase): NADP+ + H2O <=> Orthophosphate + NAD+
- MetaCyc RXN-5822: NADP+ + H2O => NAD+ + phosphate
- Rhea 28050: NADP(+) + H2O = phosphate + NAD(+)
- SABIO-RK 697: H2O + NADP+ = Phosphate + NAD+
- ModelSEED rxn00088 (NADP+ 2'-phosphohydrolase; NADP phosphatase; R00118; phosphatase): H2O + NADP = NAD + Phosphate
- ModelSEED rxn30204 (NADP phosphatase; NADP+ 2'-phosphohydrolase; U105; phosphatase): H2O + NADP = NAD + Phosphate
- ModelSEED rxn30737 (NADPPHOSPHAT-RXN; NADP phosphatase; NADP+ 2'-phosphohydrolase; phosphatase; reac_517): H2O + NADP = NAD + Phosphate
- ModelSEED rxn32045 (NADP+ 2'-phosphohydrolase; NADP phosphatase; phosphatase; rxn1187_v): H2O + NADP = NAD + Phosphate
- ModelSEED rxn38392 (RXN-5822.e; NADP phosphatase; NADP+ 2'-phosphohydrolase; phosphatase): H2O + NADP = NAD + Phosphate
- ModelSEED rxn38393 (RXN-5822.n; NADP phosphatase; NADP+ 2'-phosphohydrolase; phosphatase): H2O + NADP = NAD + Phosphate
- VMH HMR_4270: Water + Nicotinamide adenine dinucleotide phosphate => hydrogenphosphate + Nicotinamide adenine dinucleotide
- VMH NADPPPS: Water + Nicotinamide adenine dinucleotide phosphate => Nicotinamide adenine dinucleotide + hydrogenphosphate
